2 reactions in ModelSEED biochemistry, ordered through shared intermediates.

1. rxn01556 | S-Adenosyl-L-methionine:3,5,7,3',4'-pentahydroxyfavone 3-O-methyltransferase | S-Adenosyl-L-methionine + Quercetin <=> S-Adenosyl-homocysteine + H+ + 3-O-Methylquercetin | EC 2.1.1.76
2. rxn24726 | RXN-8262.c | S-Adenosyl-L-methionine + Quercetin <=> S-Adenosyl-homocysteine + 2 H+ + Isorhamnetin | EC 2.1.1.-

Name of this MetaCyc pathway: methylquercetin biosynthesis
Classes: Flavone Biosynthesis; Flavonol Biosynthesis; Flavonoid Biosynthesis; Phenylpropanoid Derivative Biosynthesis; Secondary Metabolite Biosynthesis
Contained in: polymethylated quercetin biosynthesis; superpathway of flavones and derivatives biosynthesis